Aging-associated circadian rhythms in bone tissues
Progress in understanding how clock genes regulate aging and associated metabolic processes. Yanhong Su, et al. Front Physiol. 2025;16(NA). PMC12500579, F5

Schematic representation of aging-associated circadian rhythms in bone tissues. This figure illustrates the multifaceted roles of BMAL1 in bone metabolism: In a normal bone homeostasis state, BMAL1 mediates the regulation of osteoblast differentiation through the mTOR/GSK3β/β-catenin pathway, prevents ectopic ossification by inhibiting TGF-β/BMP signaling, and maintains cartilage integrity through CRY2-dependent extracellular matrix homeostasis; BMAL1 deficiency leads to age-related bone pathology by promoting mTOR activity, inhibiting GSK3β/β-catenin signaling, and activating the TGFβ/BMP signaling pathway, resulting in abnormal osteoblast differentiation, osteogenesis disorders, increased ectopic ossification of tendons and ligaments, and cartilage degeneration associated with osteoarthritis. The figures illustrate therapeutic interventions (TDZD-8, rapamycin) and their molecular targets, demonstrating potential treatment strategies for circadian rhythm-related bone diseases

Text mining of the figure suggests these Homo sapiens genes: BMAL1, MMP13, MTOR, NR1D1, CTNNB1, CRY2, NR1D2, TEF, DBP, MICE
